Reaction: L-proline + L-lysine = Lysyl-proline + H2O
Mass and charge balanced.
Compounds:
- L-proline (MNXM114; chebi:60039), C5H9NO2, charge 0, SMILES O=C([O-])[C@@H]1CCC[NH2+]1
- L-lysine (MNXM1364268; chebi:32551), C6H15N2O2, charge 1, SMILES [NH3+]CCCC[C@H]([NH3+])C(=O)[O-]
- Lysyl-proline (MNXM1371379; biggM:CE5869), C11H22N3O3, charge 1, SMILES [NH3+]CCCCC([NH3+])C(=O)N1CCCC1C(=O)[O-]
- H2O (WATER; mnx:WATER), H2O, charge 0, SMILES [H]O[H]

The same reaction in each source database:
- SABIO-RK: H2O + Lys-Pro = L-Lysine + L-Proline

Names: Xaa-Pro dipeptidase
EC numbers: 3.4.13.9 (Xaa-Pro dipeptidase)
Source identifiers: SABIO-RK 11279
MetaNetX MNXR130376
